Transcription factor: Rbmx (RNA binding motif protein, X chromosome)
Species: Mus musculus
Database: TRRUST v2
Content: regulatory links found by sentence-based text mining and checked by hand

Repressed targets (1):
- Jund (jun D proto-oncogene, AP-1 transcription factor subunit): PMID 16707624
